Application of Sensitivity Analysis to Discover Potential Molecular Drug Targets
Application of Sensitivity Analysis to Discover Potential Molecular Drug Targets. Malgorzata Kardynska, et al. Int J Mol Sci. 2022 Jun;23(12):6604. PMC9223434, F1

Schematic diagram of the p53 signaling pathway model []. The model involves two-compartmental kinetics of p53 protein, its primary inhibitor Mdm2, phosphatase PTEN, phosphatidylinositol 3-phosphate (PIP3) and Akt kinase and is activated by IR radiation, which leads to DNA damage (). The N index stands for nuclear concentrations and P for phosphorylated molecules. Solid lines represent direct interactions in the model, such as production, degradation (deg) or state change (e.g., phosphorylated/nonphosphorylated) of selected molecules. Dashed lines represent indirect interactions, such as the catalysis of reactions or regulation of gene expression.
